PDS5B (Homo sapiens): relations recorded in PhosphoSitePlus

PDS5B has its phosphorylation controlled by CDK1 [PMID 16964243, 18234856, 18452278, 18691976, 19413330, 19651622 and 21 more].
PDS5B has its state changed by CDK1 [PMID 16964243, 18234856, 18452278, 18691976, 19413330, 19651622 and 23 more].